Curated chemical-gene interactions, Comparative Toxicogenomics Database
Organism: Danio rerio

The compound results in decreased expression of mRNA:
- cpt1b, cyp26b1, dhfr, igfbp1b, lhx8a, loxl3b, nkx2-5 (PMID 32553615)

The compound results in increased expression of mRNA:
- cyp26a1, dlx5a, gata4, hoxb1a, tyr (PMID 32553615)

Compound: Am 580 (MeSH C068073)
